Reaction: NADH (MNXM10) + (13Z)-docosenoate (MNXM11520) = docosanal (MNXM17381) + NAD(+) (MNXM8) + H2O (WATER)
Not balanced or not checked.
Compounds:
- NADH (MNXM10; chebi:57945), C21H27N7O14P2, charge -2, SMILES NC(=O)C1=CN([C@@H]2O[C@H](COP(=O)([O-])OP(=O)([O-])OC[C@H]3O[C@@H](N4C=NC5=C4N=CN=C5N)[C@H](O)[C@@H]3O)[C@@H](O)[C@H]2O)C=CC1
- (13Z)-docosenoate (MNXM11520; chebi:32393), C22H41O2, charge -1, SMILES CCCCCCCC/C=C\CCCCCCCCCCCC(=O)[O-]
- docosanal (MNXM17381; metacycM:CPD-7879), C22H44O, charge 0, SMILES CCCCCCCCCCCCCCCCCCCCCC=O
- NAD(+) (MNXM8; chebi:57540), C21H26N7O14P2, charge -1, SMILES NC(=O)C1=CC=C[N+]([C@@H]2O[C@H](COP(=O)([O-])OP(=O)([O-])OC[C@H]3O[C@@H](N4C=NC5=C4N=CN=C5N)[C@H](O)[C@@H]3O)[C@@H](O)[C@H]2O)=C1
- H2O (WATER; mnx:WATER), H2O, charge 0, SMILES [H]O[H]

The same reaction in each source database:
- ModelSEED: H2O + NAD + docosanal = NADH + 4 H+ + Erucic acid

Names: aldehyde dehydrogenase [NAD(P)+]; ALDEHYDE-DEHYDROGENASE-NADORNOP+-RXN.c.metaexp.CPD-14292_CPD-7879_NAD_NADH; ALDH; aldehyde:NAD(P)+ oxidoreductase; aldehyde dehydrogenase [NAD(P)(+)]
EC numbers: 1.2.1.5 (aldehyde dehydrogenase [NAD(P)(+)])
Source identifiers: ModelSEED rxn36494
MetaNetX MNXR181811
